SEMA3G
Organism: Homo sapiens
Identifier: Q9NS98
Protein name: Semaphorin-3G

Regulation collected from pathway and interaction resources:
1. hsa-miR-146b-5p targets the mRNA of SEMA3G [miRTarBase; PMID 36882799]

Intercellular roles and location: extracellular, ligand, receptor, secreted